Pathway figure: EMT and Tumors
Paper: The regulatory network of epithelial-mesenchymal transition-associated non-coding RNAs in thyroid cancer: molecular mechanisms, clinical implications, and therapeutic strategies. Rui Zhao, et al. Front Oncol. 2025;15(NA). PMC12171307, F1
Possible Homo sapiens genes, matched automatically to the figure's text: ZEB1, CDH1, SRC, PRRX1, EGFR, BRCA1, JAK2, AKT3, STAT3, VEGFA

Caption: Overview of EMT and Tumors. This figure demonstrates the role of biological processes of EMT in tumor progression in thyroid cancer. EMT affects tumor progression through a variety of pathways and mechanisms, including the TGF-β signaling pathway, transcription factors (Snail, Twist, ZEB1/2), etc., which drive the transformation of epithelial cells to a mesenchymal phenotype, and promote the formation of cellular pseudopods, proliferation of tumor stem cells, angiogenesis, invasion and colonization
